Candidate Homo sapiens genes, from OCR of the figure and alias matching: TG, CPT2, UCP1

Caption: During cold exposure in brown fat, (i) norepinephrine binds to β3–adrenergic (β3-AR) receptors coupled with a G protein. This leads to increased cAMP level and phosphorylation of protein kinase A (PKA). (ii) Activated PKA phosphorylates hormone sensitive lipase (HSL), which hydrolyzes triglycerides (TG) into fatty acids and glycerol. (iii) Fatty acids are converted to fatty acyl-CoA by a long-chain acyl-CoA synthetase (ACSL). (iv) Norepinephrine-induced PKA also leads to activation of PKC through phoshoinositide-3-kinase (PI3K). This could cause (v) phosphorylation of phosphatidylcholine transfer protein (PC-TP), which relocates to mitochondria and interacts with thioesterase superfamily member 2 (Them2). This stimulates thioesterase activity and prevents fatty acyl-CoA uptake into mitochondria. (vi) Within mitochondria, fatty acyl-CoAs are oxidized, yielding NADH that is used for production of heat via uncoupling protein 1 (UCP1), which dissipates the proton gradient established by the electron transport chain (ETC). (vii) Under conditions where ATP production by the ETC exceeds heat production, reactive oxygen species (ROS) produced through the ETC provide feedback inhibition of this signaling pathway. Solid arrows indicate metabolic pathways. Hashed lines indicate stimulatory (arrowheads) and inhibitory (line-stops) regulation.
Paper: Regulation of Lipid and Glucose Metabolism by Phosphatidylcholine Transfer Protein. Hye Won Kang, et al. Trends Endocrinol Metab. ;21(7):449-456. PMC2897958, Figure 4
Pathway figure: Regulation of Lipid and Glucose Metabolism by Phosphatidylcholine Transfer Protein
